streptorubin B biosynthesis (MetaCyc pathway; reactions matched in BKMS-react)

1. (3R)-3-hydroxyoctanoyl-[acyl-carrier protein] = (2E)-2-octenoyl-[acyl-carrier protein] + H2O
   enzyme:  (EC 4.2.1); 3-hydroxyacyl-[acyl-carrier-protein] dehydratase (EC 4.2.1.59) [Homo sapiens FASN, HTD2; Mus musculus Fasn; Saccharomyces cerevisiae S288C FAS1; Escherichia coli K-12 fabA, fabZ; Arabidopsis thaliana MTHD; Bacillus subtilis subsp. subtilis str. 168 fabZ];  (EC 2.3.1); fatty-acid synthase system (EC 2.3.1.85) [Homo sapiens FASN; Mus musculus Fasn]; fatty-acyl-CoA synthase system (EC 2.3.1.86) [Saccharomyces cerevisiae S288C FAS1, FAS2]
   note: natural substrates
   ids: KEGG R04537; MetaCyc 4.2.1.59-RXN; BRENDA BR437
2. acetyl-CoA + a malonyl-[acyl-carrier protein] = an acetoacetyl-[acyl-carrier protein] + CoA + CO2
   enzyme: beta-ketoacyl-[acyl-carrier-protein] synthase III (EC 2.3.1.180) [Escherichia coli K-12 fabH; Arabidopsis thaliana At1g62640; Bacillus subtilis subsp. subtilis str. 168 fabHA, fabHB]; branched-chain beta-ketoacyl-[acyl-carrier-protein] synthase (EC 2.3.1.300) [Bacillus subtilis subsp. subtilis str. 168 fabHA, fabHB]
   note: natural substrates
   ids: MetaCyc 2.3.1.180-RXN; BRENDA BR48666
3. acetoacetyl-[acyl-carrier protein] + NADPH = D-beta-hydroxybutyryl-[acyl-carrier protein] + NADP+
   enzyme:  (EC 1.1.1); 3-oxoacyl-[acyl-carrier-protein] reductase (EC 1.1.1.100) [Homo sapiens CBR4, FASN; Mus musculus Cbr4, Fasn; Saccharomyces cerevisiae S288C OAR1, FAS2; Escherichia coli K-12 fabG; Arabidopsis thaliana At1g24360; Bacillus subtilis subsp. subtilis str. 168 fabG];  (EC 2.3.1); fatty-acid synthase system (EC 2.3.1.85) [Homo sapiens FASN; Mus musculus Fasn]; fatty-acyl-CoA synthase system (EC 2.3.1.86) [Saccharomyces cerevisiae S288C FAS1, FAS2]
   note: natural substrates
   ids: KEGG R04533; MetaCyc RXN-9514; BRENDA BS186945
4. (3R)-3-hydroxydecanoyl-[acyl-carrier protein] = 2-decenoyl-[acyl-carrier protein] + H2O
   enzyme:  (EC 2.3.1); fatty-acid synthase system (EC 2.3.1.85) [Homo sapiens FASN; Mus musculus Fasn]; fatty-acyl-CoA synthase system (EC 2.3.1.86) [Saccharomyces cerevisiae S288C FAS1, FAS2];  (EC 4.2.1); 3-hydroxyacyl-[acyl-carrier-protein] dehydratase (EC 4.2.1.59) [Homo sapiens FASN, HTD2; Mus musculus Fasn; Saccharomyces cerevisiae S288C FAS1; Escherichia coli K-12 fabA, fabZ; Arabidopsis thaliana MTHD; Bacillus subtilis subsp. subtilis str. 168 fabZ]
   note: This enzyme is different from EC 4.2.1.60, since the later is specific for C10 chain length, and is used in the synthesis of unsaturated fatty acids, while this enzyme accepts a broad substrate range and is used in the synthesis of saturated fatty acids.; natural substrates
   ids: KEGG R04535; MetaCyc RXN-9655; BRENDA BS2050
5. trans-2-decenoyl-[acyl-carrier protein] + NADH = decanoyl-[acyl-carrier protein] + NAD+
   enzyme: enoyl-[acyl-carrier-protein] reductase (NADH) (EC 1.3.1.9) [Saccharomyces cerevisiae S288C FAS1; Escherichia coli K-12 fabI; Arabidopsis thaliana MOD1; Bacillus subtilis subsp. subtilis str. 168 fabI];  (EC 2.3.1)
   note: natural substrates
   ids: KEGG R04961; MetaCyc RXN-9660; BRENDA BS258648
6. 2-octenoyl-[acyl-carrier protein] + NADH = octanoyl-[acyl-carrier protein] + NAD+
   enzyme:  (EC 2.3.1); enoyl-[acyl-carrier-protein] reductase (NADH) (EC 1.3.1.9) [Saccharomyces cerevisiae S288C FAS1; Escherichia coli K-12 fabI; Arabidopsis thaliana MOD1; Bacillus subtilis subsp. subtilis str. 168 fabI]
   note: natural substrates
   ids: KEGG R04958; MetaCyc RXN-9659; BRENDA BS258652
7. 2-dodecenoyl-[acyl-carrier protein] + NADH = dodecanoyl-[acyl-carrier protein] + NAD+
   enzyme: trans-2-enoyl-CoA reductase (NADPH) (EC 1.3.1.38) [Homo sapiens PECR; Mus musculus Pecr]; enoyl-[acyl-carrier-protein] reductase (NADPH, Re-specific) (EC 1.3.1.39) [Homo sapiens FASN; Mus musculus Fasn]; enoyl-[acyl-carrier-protein] reductase (NADH) (EC 1.3.1.9) [Saccharomyces cerevisiae S288C FAS1; Escherichia coli K-12 fabI; Arabidopsis thaliana MOD1; Bacillus subtilis subsp. subtilis str. 168 fabI];  (EC 2.3.1)
   note: natural substrates
   ids: KEGG R04724; MetaCyc RXN-9661; SABIO-RK 4380; BRENDA BS258654
8. butyryl-[acyl-carrier protein] + malonyl-[acyl-carrier protein] = beta-ketohexanoyl-[acyl-carrier protein] + CO2 + [acyl-carrier protein]
   enzyme:  (EC 2.3.1); beta-ketoacyl-[acyl-carrier-protein] synthase II (EC 2.3.1.179) [Escherichia coli K-12 fabF; Bacillus subtilis subsp. subtilis str. 168 fabF]; beta-ketoacyl-[acyl-carrier-protein] synthase I (EC 2.3.1.41) [Homo sapiens FASN, OXSM; Mus musculus Fasn, Oxsm; Saccharomyces cerevisiae S288C CEM1, FAS2; Escherichia coli K-12 fabB; Arabidopsis thaliana KAS1, KAS2, KAS]; fatty-acid synthase system (EC 2.3.1.85) [Homo sapiens FASN; Mus musculus Fasn]; fatty-acyl-CoA synthase system (EC 2.3.1.86) [Saccharomyces cerevisiae S288C FAS1, FAS2]
   note: natural substrates
   ids: KEGG R04952; MetaCyc RXN-9516; SABIO-RK 4590; BRENDA BS320867
9. hexanoyl-[acyl-carrier protein] + malonyl-[acyl-carrier protein] = 3-oxooctanoyl-[acyl-carrier protein] + CO2 + [acyl-carrier protein]
   enzyme:  (EC 2.3.1); beta-ketoacyl-[acyl-carrier-protein] synthase II (EC 2.3.1.179) [Escherichia coli K-12 fabF; Bacillus subtilis subsp. subtilis str. 168 fabF]; beta-ketoacyl-[acyl-carrier-protein] synthase I (EC 2.3.1.41) [Homo sapiens FASN, OXSM; Mus musculus Fasn, Oxsm; Saccharomyces cerevisiae S288C CEM1, FAS2; Escherichia coli K-12 fabB; Arabidopsis thaliana KAS1, KAS2, KAS]; fatty-acid synthase system (EC 2.3.1.85) [Homo sapiens FASN; Mus musculus Fasn]; fatty-acyl-CoA synthase system (EC 2.3.1.86) [Saccharomyces cerevisiae S288C FAS1, FAS2]
   note: natural substrates
   ids: KEGG R04957; MetaCyc RXN-9523; SABIO-RK 4595; BRENDA BS320869
10. octanoyl-[acyl-carrier protein] + malonyl-[acyl-carrier protein] = 3-oxodecanoyl-[acyl-carrier protein] + CO2 + [acyl-carrier protein]
   enzyme:  (EC 2.3.1); beta-ketoacyl-[acyl-carrier-protein] synthase II (EC 2.3.1.179) [Escherichia coli K-12 fabF; Bacillus subtilis subsp. subtilis str. 168 fabF]; beta-ketoacyl-[acyl-carrier-protein] synthase I (EC 2.3.1.41) [Homo sapiens FASN, OXSM; Mus musculus Fasn, Oxsm; Saccharomyces cerevisiae S288C CEM1, FAS2; Escherichia coli K-12 fabB; Arabidopsis thaliana KAS1, KAS2, KAS]; fatty-acid synthase system (EC 2.3.1.85) [Homo sapiens FASN; Mus musculus Fasn]; fatty-acyl-CoA synthase system (EC 2.3.1.86) [Saccharomyces cerevisiae S288C FAS1, FAS2]
   note: natural substrates
   ids: KEGG R04960; MetaCyc RXN-9527; SABIO-RK 4598; BRENDA BS320870
11. Malonyl-[acyl-carrier protein] + Decanoyl-[acp] <=> 3-Oxododecanoyl-[acp] + CO2 + Holo-[acyl-carrier protein]
   enzyme:  (EC 2.3.1); beta-ketoacyl-[acyl-carrier-protein] synthase II (EC 2.3.1.179) [Escherichia coli K-12 fabF; Bacillus subtilis subsp. subtilis str. 168 fabF]; beta-ketoacyl-[acyl-carrier-protein] synthase I (EC 2.3.1.41) [Homo sapiens FASN, OXSM; Mus musculus Fasn, Oxsm; Saccharomyces cerevisiae S288C CEM1, FAS2; Escherichia coli K-12 fabB; Arabidopsis thaliana KAS1, KAS2, KAS]; fatty-acid synthase system (EC 2.3.1.85) [Homo sapiens FASN; Mus musculus Fasn]; fatty-acyl-CoA synthase system (EC 2.3.1.86) [Saccharomyces cerevisiae S288C FAS1, FAS2]
   note: natural substrates
   ids: KEGG R04963; MetaCyc RXN-9531; SABIO-RK 4601
12. trans-but-2-enoyl-[acyl-carrier protein] + NADH = butanoyl-[acyl-carrier protein] + NAD+
   enzyme:  (EC 2.3.1); enoyl-[acyl-carrier-protein] reductase (NADH) (EC 1.3.1.9) [Saccharomyces cerevisiae S288C FAS1; Escherichia coli K-12 fabI; Arabidopsis thaliana MOD1; Bacillus subtilis subsp. subtilis str. 168 fabI]
   note: natural substrates
   ids: KEGG R04429; MetaCyc RXN-9657; SABIO-RK 4116; BRENDA BS374746
13. (3R)-3-Hydroxybutanoyl-[acyl-carrier protein] <=> But-2-enoyl-[acyl-carrier protein] + H2O
   enzyme:  (EC 4.2.1); 3-hydroxyacyl-[acyl-carrier-protein] dehydratase (EC 4.2.1.59) [Homo sapiens FASN, HTD2; Mus musculus Fasn; Saccharomyces cerevisiae S288C FAS1; Escherichia coli K-12 fabA, fabZ; Arabidopsis thaliana MTHD; Bacillus subtilis subsp. subtilis str. 168 fabZ];  (EC 2.3.1); fatty-acid synthase system (EC 2.3.1.85) [Homo sapiens FASN; Mus musculus Fasn]; fatty-acyl-CoA synthase system (EC 2.3.1.86) [Saccharomyces cerevisiae S288C FAS1, FAS2]
   note: natural substrates
   ids: KEGG R04428; MetaCyc 4.2.1.58-RXN
14. 4-Hydroxy-2,2'-bipyrrole-5-carbaldehyde + S-Adenosyl-L-methionine <=> 4-Methoxy-2,2'-bipyrrole-5-carbaldehyde + S-Adenosyl-L-homocysteine
   enzyme:  (EC 2.1.1)
   note: natural substrates
   ids: MetaCyc RXN-15786
15. Hexanoyl-[acp] + NAD+ <=> trans-Hex-2-enoyl-[acp] + NADH + H+
   enzyme:  (EC 2.3.1); enoyl-[acyl-carrier-protein] reductase (NADH) (EC 1.3.1.9) [Saccharomyces cerevisiae S288C FAS1; Escherichia coli K-12 fabI; Arabidopsis thaliana MOD1; Bacillus subtilis subsp. subtilis str. 168 fabI]
   note: natural substrates
   ids: KEGG R04955; MetaCyc RXN-9658
16. 4-Keto-2-undecylpyrroline + NADPH + H+ <=> 2-Undecylpyrrole + NADP+ + H2O
   enzyme: no enzyme assigned;  (EC 1.17.1)
   note: natural substrates
   ids: MetaCyc RXN1A0-6098
17. 4-Keto-2-undecylpyrroline + NADH + H+ <=> 2-Undecylpyrrole + NAD+ + H2O
   enzyme:  (EC 1.17.1); no enzyme assigned
   note: natural substrates
   ids: MetaCyc RXN1A0-6098_WOP
18. (3R)-3-hydroxyhexanoyl-[acp] + NADP+ = 3-oxohexanoyl-[acp] + NADPH + H+
   enzyme: 3-oxoacyl-[acyl-carrier-protein] reductase (EC 1.1.1.100) [Homo sapiens CBR4, FASN; Mus musculus Cbr4, Fasn; Saccharomyces cerevisiae S288C OAR1, FAS2; Escherichia coli K-12 fabG; Arabidopsis thaliana At1g24360; Bacillus subtilis subsp. subtilis str. 168 fabG]
   note: natural substrates
   ids: MetaCyc RXN-9518
19. (3R)-3-hydroxyhexanoyl-[acp] = (2E)-hex-2-enoyl-[acp] + H2O
   enzyme: 3-hydroxyacyl-[acyl-carrier-protein] dehydratase (EC 4.2.1.59) [Homo sapiens FASN, HTD2; Mus musculus Fasn; Saccharomyces cerevisiae S288C FAS1; Escherichia coli K-12 fabA, fabZ; Arabidopsis thaliana MTHD; Bacillus subtilis subsp. subtilis str. 168 fabZ]
   note: natural substrates
   ids: MetaCyc RXN-9520
20. (3R)-3-hydroxydodecanoyl-[acp] + NADP+ = 3-oxododecanoyl-[acp] + NADPH + H+
   enzyme: 3-oxoacyl-[acyl-carrier-protein] reductase (EC 1.1.1.100) [Homo sapiens CBR4, FASN; Mus musculus Cbr4, Fasn; Saccharomyces cerevisiae S288C OAR1, FAS2; Escherichia coli K-12 fabG; Arabidopsis thaliana At1g24360; Bacillus subtilis subsp. subtilis str. 168 fabG]
   note: natural substrates
   ids: MetaCyc RXN-9532
21. (3R)-3-hydroxydodecanoyl-[acp] = (2E)-dodec-2-enoyl-[acp] + H2O
   enzyme: 3-hydroxyacyl-[acyl-carrier-protein] dehydratase (EC 4.2.1.59) [Homo sapiens FASN, HTD2; Mus musculus Fasn; Saccharomyces cerevisiae S288C FAS1; Escherichia coli K-12 fabA, fabZ; Arabidopsis thaliana MTHD; Bacillus subtilis subsp. subtilis str. 168 fabZ]
   note: natural substrates
   ids: MetaCyc RXN-9533
22. dodecanoyl-[RedQ acyl-carrier protein] + malonyl-[RedL polyketide synthase] + H+ = 3-oxotetradecanoyl-[RedL polyketide synthase] + CO2 + holo-[RedQ acyl-carrier protein]
   enzyme: no enzyme assigned
   note: natural substrates, generic, polymer, protein
   ids: MetaCyc RXN1A0-6094
23. 3-oxotetradecanoyl-[RedL polyketide synthase] + glycine = 5-undecyl-1,2-dihydropyrrol-3-one + CO2 + RedL polyketide synthase + H2O
   enzyme: no enzyme assigned
   note: natural substrates, generic, polymer, protein
   ids: MetaCyc RXN1A0-6097
24. undecylprodigiosin + dioxygen + reduced two electron carrier = streptorubin B + H2O + oxidized electron carrier
   enzyme: no enzyme assigned
   note: natural substrates, generic
   ids: MetaCyc RXN1A0-6102
25. L-proline + ATP + holo-[RedO prolyl-carrier protein] = L-prolyl-[RedO prolyl-carrier protein] + diphosphate + AMP + H+
   enzyme: L-proline-[L-prolyl-carrier protein] ligase (EC 6.2.1.53)
   note: natural substrates, protein
   ids: MetaCyc RXN1A0-6104
26. L-prolyl-[RedO prolyl-carrier protein] + oxidized electron-transfer flavoprotein + H+ = 1H-pyrrole-2-carbonyl-[RedO prolyl-carrier protein] + reduced electron-transfer flavoprotein
   enzyme: L-prolyl-[peptidyl-carrier protein] dehydrogenase (EC 1.3.8.14)
   note: natural substrates, generic, protein
   ids: MetaCyc RXN1A0-6108
27. 3-oxo-3-(1H-pyrrol-2-yl)propanoyl-[RedN] + L-serine = 4-hydroxy-2,2'-bipyrrole-5-methanol + CO2 + holo-[RedN acyl-carrier protein/polyketide synthase] + H2O
   enzyme:  (EC 2.3.1)
   note: natural substrates, generic, polymer, protein
   ids: MetaCyc RXN1A0-6114
28. malonyl-CoA + holo-[RedN acyl-carrier protein/polyketide synthase] = malonyl-[RedN] + coenzyme A
   enzyme:  (EC 2.3.1)
   note: natural substrates, generic, polymer, protein
   ids: MetaCyc RXN1UA-7905
29. malonyl-CoA + RedL polyketide synthase = malonyl-[RedL polyketide synthase] + coenzyme A
   enzyme:  (EC 2.3.1)
   note: natural substrates, generic, polymer, protein
   ids: MetaCyc RXN1UA-7906
30. 3-oxooctanoyl-[acyl-carrier protein] + NADPH = (R)-3-hydroxyoctanoyl-[acyl-carrier protein] + NADP+
   enzyme:  (EC 2.3.1); fatty-acid synthase system (EC 2.3.1.85) [Homo sapiens FASN; Mus musculus Fasn]; fatty-acyl-CoA synthase system (EC 2.3.1.86) [Saccharomyces cerevisiae S288C FAS1, FAS2];  (EC 1.1.1); 3-oxoacyl-[acyl-carrier-protein] reductase (EC 1.1.1.100) [Homo sapiens CBR4, FASN; Mus musculus Cbr4, Fasn; Saccharomyces cerevisiae S288C OAR1, FAS2; Escherichia coli K-12 fabG; Arabidopsis thaliana At1g24360; Bacillus subtilis subsp. subtilis str. 168 fabG]
   note: natural substrates
   ids: KEGG R04536; MetaCyc RXN-9524; BRENDA BS460625
31. 3-oxodecanoyl-[acyl-carrier protein] + NADPH = (R)-3-hydroxydecanoyl-[acyl-carrier protein] + NADP+
   enzyme:  (EC 1.1.1); 3-oxoacyl-[acyl-carrier-protein] reductase (EC 1.1.1.100) [Homo sapiens CBR4, FASN; Mus musculus Cbr4, Fasn; Saccharomyces cerevisiae S288C OAR1, FAS2; Escherichia coli K-12 fabG; Arabidopsis thaliana At1g24360; Bacillus subtilis subsp. subtilis str. 168 fabG];  (EC 2.3.1); fatty-acid synthase system (EC 2.3.1.85) [Homo sapiens FASN; Mus musculus Fasn]; fatty-acyl-CoA synthase system (EC 2.3.1.86) [Saccharomyces cerevisiae S288C FAS1, FAS2]
   note: natural substrates
   ids: KEGG R04534; MetaCyc RXN-9528; BRENDA BS460621
32. 4-Methoxy-2,2'-bipyrrole-5-carbaldehyde + 2-Undecylpyrrole + ATP <=> Undecylprodigiosin + ADP + Orthophosphate
   enzyme:  (EC 6.4.1); no enzyme assigned
   note: natural substrates
   ids: MetaCyc RXN-15800
33. 1H-pyrrole-2-carbonyl-[RedO prolyl-carrier protein] + [RedX protein]-L-cysteine = [RedX acyl-carrier protein]-(1H-pyrrole-2-carbonyl)-L-cysteine + holo-[RedO prolyl-carrier protein]
   enzyme: no enzyme assigned
   note: natural substrates, generic, protein
   ids: MetaCyc RXN1A0-6110
34. 4-Hydroxy-2,2'-bipyrrole-5-methanol + NADP+ <=> 4-Hydroxy-2,2'-bipyrrole-5-carbaldehyde + NADPH + H+
   enzyme: no enzyme assigned;  (EC 1.1.1)
   note: natural substrates
   ids: MetaCyc RXN-15785
35. 4-Hydroxy-2,2'-bipyrrole-5-methanol + NAD+ <=> 4-Hydroxy-2,2'-bipyrrole-5-carbaldehyde + NADH + H+
   enzyme: no enzyme assigned;  (EC 1.1.1)
   note: natural substrates
   ids: MetaCyc RXN-15785_WOP
36. [RedX acyl-carrier protein]-(1H-pyrrole-2-carbonyl)-L-cysteine + malonyl-[RedN] + H+ = 3-oxo-3-(1H-pyrrol-2-yl)propanoyl-[RedN] + CO2 + [RedX protein]-L-cysteine
   enzyme: no enzyme assigned
   note: natural substrates, generic, protein
   ids: MetaCyc RXN1A0-6112
Gene names in square brackets are Swiss-Prot proteins with that EC number.